Kinetic measurements of one enzymatic reaction
Homo sapiens: glycine N-benzoyltransferase (EC 2.3.1.71), GLYAT (Q6IB77). Source: Purification to homogeneity of mitochondrial acyl coa:glycine n-acyltransferase from human liver (PMID 7802672).
  - forward direction; tissue liver; rate law Michaelis-Menten; pH 8; Vmax 0.000285 mol s^-1 g^-1, Km(Benzoyl-CoA) 0.0579 M, concentration(Glycine) 0.1 M
Ovis aries: glycine N-benzoyltransferase (EC 2.3.1.71). Source: Purification to homogeneity of mitochondrial acyl coa:glycine n-acyltransferase from human liver (PMID 7802672).
  - forward direction; tissue liver; rate law Michaelis-Menten; pH 8; concentration(Glycine) 0.1 M, Km(Benzoyl-CoA) 0.0225 M, Vmax 0.0006817 mol s^-1 g^-1

Reaction: Glycine + Benzoyl-CoA <-> Coenzyme A + Hippurate (SABIO-RK)